a ganglioside GT3 + UDP-N-acetyl-alpha-D-galactosamine = a ganglioside GT2 + UDP + H(+)
Rhea reaction RHEA:77443

Left side:
- a ganglioside GT3 [α-N-acetylneuraminyl-(2→8)-α-N-acetylneuraminyl-(2→8)-α-N-acetylneuraminyl-(2→3)-β-D-galactosyl-(1→4)-β-D-glucosyl-(1↔1)-ceramide(3−)]: CHEBI:79216; formula C49H75N4O37R2, charge -3; SMILES *C(=O)N[C@@H](CO[C@@H]1O[C@H](CO)[C@@H](O[C@@H]2O[C@H](CO)[C@H](O)[C@H](O[C@]3(C(=O)[O-])C[C@H](O)[C@@H](NC(C)=O)[C@H]([C@H](O)[C@@H](CO)O[C@]4(C(=O)[O-])C[C@H](O)[C@@H](NC(C)=O)[C@H]([C@H](O)[C@@H](CO)O[C@]5(C(=O)[O-])C[C@H](O)[C@@H](NC(C)=O)[C@H]([C@H](O)[C@H](O)CO)O5)O4)O3)[C@H]2O)[C@H](O)[C@H]1O)[C@@H](*)O
- UDP-N-acetyl-alpha-D-galactosamine [UDP-N-acetyl-α-D-galactosamine(2−)]: CHEBI:67138; formula C17H25N3O17P2, charge -2; SMILES CC(=O)N[C@H]1[C@@H](OP(=O)([O-])OP(=O)([O-])OC[C@H]2O[C@@H](n3ccc(=O)[nH]c3=O)[C@H](O)[C@@H]2O)O[C@H](CO)[C@H](O)[C@@H]1O
Right side:
- a ganglioside GT2 [N-acetyl-β-D-galactosaminyl-(1→4)-[N-acetyl-α-neuraminosyl-(2→8)-N-acetyl-α-neuraminosyl-(2→8)-N-acetyl-α-neuraminosyl-(2→3)]-β-D-galactosyl-(1→4)-β-D-glucosyl-(1↔1')-ceramide(3−)]: CHEBI:141748; formula C57H88N5O42R2, charge -3; SMILES [1*][C@@H](O)[C@H](CO[C@@H]1O[C@H](CO)[C@@H](O[C@@H]2O[C@H](CO)[C@H](O[C@@H]3O[C@H](CO)[C@H](O)[C@H](O)[C@H]3NC(C)=O)[C@H](O[C@]3(C(=O)[O-])C[C@H](O)[C@@H](NC(C)=O)[C@H]([C@H](O)[C@@H](CO)O[C@]4(C(=O)[O-])C[C@H](O)[C@@H](NC(C)=O)[C@H]([C@H](O)[C@@H](CO)O[C@]5(C(=O)[O-])C[C@H](O)[C@@H](NC(C)=O)[C@H]([C@H](O)[C@H](O)CO)O5)O4)O3)[C@H]2O)[C@H](O)[C@H]1O)NC([2*])=O
- UDP [UDP(3−)]: CHEBI:58223; formula C9H11N2O12P2, charge -3; SMILES O=c1ccn([C@@H]2O[C@H](COP(=O)([O-])OP(=O)([O-])[O-])[C@@H](O)[C@H]2O)c(=O)[nH]1
- H(+) [hydron]: CHEBI:15378; formula H, charge 1; SMILES [H+]
Reaction SMILES (left to right): *C(=O)N[C@@H](CO[C@@H]1O[C@H](CO)[C@@H](O[C@@H]2O[C@H](CO)[C@H](O)[C@H](O[C@]3(C(=O)[O-])C[C@H](O)[C@@H](NC(C)=O)[C@]([H])([C@H](O)[C@@H](CO)O[C@]4(C(=O)[O-])C[C@H](O)[C@@H](NC(C)=O)[C@]([H])([C@H](O)[C@@H](CO)O[C@]5(C(=O)[O-])C[C@H](O)[C@@H](NC(C)=O)[C@]([H])([C@H](O)[C@H](O)CO)O5)O4)O3)[C@H]2O)[C@H](O)[C@H]1O)[C@@H](*)O.CC(=O)N[C@H]1[C@@H](OP(=O)([O-])OP(=O)([O-])OC[C@H]2O[C@@H](N3C=CC(=O)NC3=O)[C@H](O)[C@@H]2O)O[C@H](CO)[C@H](O)[C@@H]1O>>[1*][C@@H](O)[C@H](CO[C@@H]1O[C@H](CO)[C@@H](O[C@@H]2O[C@H](CO)[C@H](O[C@@H]3O[C@H](CO)[C@H](O)[C@H](O)[C@H]3NC(C)=O)[C@H](O[C@]3(C(=O)[O-])C[C@H](O)[C@@H](NC(C)=O)[C@]([H])([C@H](O)[C@@H](CO)O[C@]4(C(=O)[O-])C[C@H](O)[C@@H](NC(C)=O)[C@]([H])([C@H](O)[C@@H](CO)O[C@]5(C(=O)[O-])C[C@H](O)[C@@H](NC(C)=O)[C@]([H])([C@H](O)[C@H](O)CO)O5)O4)O3)[C@H]2O)[C@H](O)[C@H]1O)NC([2*])=O.O=C1C=CN([C@@H]2O[C@H](COP(=O)([O-])OP(=O)([O-])[O-])[C@@H](O)[C@H]2O)C(=O)N1.[H+]
Status: approved, chemically balanced.
General form of 1 reaction(s):
- a ganglioside GT3 (d18:1(4E)) + UDP-N-acetyl-alpha-D-galactosamine = a ganglioside GT2 (d18:1(4E)) + UDP + H(+) (RHEA:47580)
